Drug: Pranlukast hydrate (JP19)
KEGG drug D02732
Also called: Onon (TN)

Properties:
- Formula: (C27H23N5O4)2. H2O
- Exact mass: 980.3606
- Mol weight: 981.02

Efficacy:
- Antiallergic, Antiasthmatic, Anti-inflammatory, Leukotriene receptor antagonist

Targets:
- CYSLTR1

Pathways of the targets:
- Calcium signaling pathway (hsa04020)
- Neuroactive ligand-receptor interaction (hsa04080)

Metabolism:
- Enzyme: CYP3A4

Class:
- Anti-allergic agent
- DG01541  Cysteinyl leukotriene receptor antagonist
- Metabolizing enzyme substrate
- DG01633  CYP3A/CYP3A4 substrate
- DG02913  CYP3A4 substrate

Classification:
- Anatomical Therapeutic Chemical (ATC) classification > R RESPIRATORY SYSTEM > R03 DRUGS FOR OBSTRUCTIVE AIRWAY DISEASES > R03D OTHER SYSTEMIC DRUGS FOR OBSTRUCTIVE AIRWAY DISEASES > R03DC Leukotriene receptor antagonists > R03DC02 Pranlukast
- Therapeutic category of drugs in Japan > 4  Agents affecting cellular function > 44  Allergic agents > 449  Miscellaneous > 4490  Miscellaneous
- Drug groups > Anti-allergic agent > DG01541  Cysteinyl leukotriene receptor antagonist > DG01065  Pranlukast
- Drug groups > Metabolizing enzyme substrate > DG01633  CYP3A/CYP3A4 substrate > DG02913  CYP3A4 substrate > DG01065  Pranlukast
- Target-based classification of drugs > G Protein-coupled receptors > Rhodopsin family > Cysteinyl leukotriene > CYSLTR1
- Drugs listed in the Japanese Pharmacopoeia > Chemicals
- Drug metabolizing enzymes and transporters [br08309.html] > Drug metabolizing enzymes

Comment:
- Therapeutic category: 4490
- ATC code: R03DC02
- Chemical structure group: DG01065
- Product (DG01065): D02732<JP>

Cross-references:
- CAS: 150821-03-7
- PubChem: 17396899
- LigandBox: D02732
- J-GLOBAL: J1.627.638C
